Caption: Depicts synthesis pathways of penicillin and important precursors. Green boxes correspond to reactions identified as being transcriptionally controlled and up-regulated by the algorithm (see text). Metabolites around which significant transcriptional changes occur compared to a low producing strain are colored red. SC: side chain (e. g. the precursor molecule phenylacetic acid). The biosynthesis of penicillin starts with the condensation of the three amino acids α-aminoadipate (an intermediate in the L-lysine biosynthesis pathway), L-cystein, and L-valine to form the tripeptide ACV. ACV is further converted to isopenicillin N. For the industrially relevant types of penicillin a side-chain is supplied to the media. This side-chain is activated by ligation to coenzyme A. In the last step of penicillin biosynthesis an acyl transferase exchanges the α-aminoadipate moiety of isopenicillin N with the side-chain, thereby generating penicillin and regenerating α-aminoadipate. Since L-cystein is a sulfur-containing amino acid penicillin production is also tightly associated with sulfur metabolism. The corresponding model IDs for the enzymes are indicated within parentheses. [1] homocitrate synthase (r0683); [2] homocitrate dehydrase (r0684); [3] homoaconitate hydrase (r0685); [4] homoisocitrate dehydrogenase (r0688); [5] α-aminoadipate aminotransferase (r0689); [6] homoserine transacetylase (r0600); [7] O-acetylhomoserine sulfhydrylase (r0601); [8] cystathione-β-synthase (r0632); [9] cystathione-γ-lyase (r0606); [10] acetate CoA ligase (r0025); [11] acetolactate synthase (r0465); [12] ketol-acid reductoisomerase (r0653); [13] dihydroxy acid dehydrase (r0656); [14] branched chain amino acid transferase (r0648); [15] ACV synthase (r0814); [16] isopenicillin N synthase (r0812); [17] acyl CoA ligase (side chain dependent, reaction is for phenylacetate CoA ligase) (r0747); [18] isopenicillin N N-acyltransferase (r0813); [19] sulfate permease (r1408); [20] sulfate adenyl transferase (r1151); [21] adenyl sulfate kinase (r1147); [22] phosphoadenyl sulfate reductase (r1148); [23] sulfite reductase (r1149); [24] thioredoxin reductase (r0419); [25] 3′(2′),5′-bisphosphate nucleotidase (r1150).
Paper: The RAVEN Toolbox and Its Use for Generating a Genome-scale Metabolic Model for Penicillium chrysogenum . Rasmus Agren, et al. PLoS Comput Biol. 2013 Mar;9(3):e1002980. PMC3605104, Figure 7
Pathway figure: The RAVEN Toolbox and Its Use for Generating a Genome-scale Metabolic Model for Penicillium chrysogenum
